# AR-NONO-SFPQ complex

Organism: Homo sapiens
Source: CORUM
Cell line: LNCaP cells
Purification: coimmunoprecipitation; chromatin immunoprecipitation assay; electrophoretic mobility shift assay
Reference: PMID 17452459

Formation of the AR-NONO-SFPQ complex is independent of dihydrotestosterone (DHT).

Subunits (3):
- AR (androgen receptor): Androgen receptor
- NONO (non-POU domain containing octamer binding): Non-POU domain-containing octamer-binding protein
- SFPQ (splicing factor proline and glutamine rich): Splicing factor, proline- and glutamine-rich

Synonyms: AR-NRB54-PSF complex
Functions: nucleus; regulation of DNA-templated transcription; cellular response to steroid hormone stimulus
Drugs: Using luciferase reporter gene experiments in HEK293 cells and PC-3 cells, it was shown that that (the non-FDA approved drug) dihydrotestosterone (DHT) increases the activity of the AR-NONO-SFPQ complex (PMID: 17452459). However, SFPQ and NONO act as inhibitors of the androgen receptor transactivation activity.
